Organisms with evidence: Bacillus subtilis subsp. subtilis str. 168
Source: MetaCyc
The source copy stores no step order; order and directions below are inferred from shared metabolites.

Reactions in order:
1. 2 L-arginine + 2 reduced flavodoxin + 2 oxygen => 2 Nω-hydroxy-L-arginine + 2 oxidized flavodoxin + 2 H2O
   enzyme: nitric-oxide synthase [Bacillus subtilis], encoded by nosA (BSU07630)
2. 2 Nω-hydroxy-L-arginine + a reduced flavodoxin + 2 oxygen => 2 L-citrulline + 2 nitric oxide + an oxidized flavodoxin + 2 H2O + 2 H+
   enzyme: nitric-oxide synthase [Bacillus subtilis], encoded by nosA (BSU07630)

Genes (1): nosA

The pathway described above is: nitric oxide biosynthesis III (bacteria)

Identifier: PWY-7860
Pathway class: Nitric Oxide Biosynthesis
Expected taxonomic range: Bacteria
